Candidate Homo sapiens genes, from OCR of the figure and alias matching: ADH1B, ALDH9A1, ALDH3B1, ALDH7A1, ALDH5A1, ALDH1A3, ALDH3A2, ALDH3A1, ALDH1A2, ALDH1A1, ALDH2

Caption: The Suggested Metabolic Pathway for 1- Methylpyrene (1-MP). 1-MP is first metabolized to 1-Hydroxymethypyrene (1-HMP) by CYP450 enzymes. The Majority (~80%) of 1-HMP is detoxified by alcohol dehydrogenase (ADH1B) to 1-Formylpyrene (1-FP) and then to 1-Pyrenyl carboxylic acid (1-PCA) by aldehyde dehydrogenase (ALDH). 1-PCA and its glucoronic acid conjugates are excreted in urine. Some of (~20%) 1-HMP is transformed to 1-Sulfooxymethylpyrene (1-SMP) of which the majority form DNA- adducts and tiny of it (~2%) detoxified by nucleophile glutathione and form Methylpyrenyl mercapturic acid (MPMA).
Paper: Candidate Gene Association Study of Esophageal Squamous Cell Carcinoma in a High-Risk Region in Iran. MR Akbari, et al. Cancer Res. ;69(20):7994-8000. PMC3505030, F2
Pathway figure: Suggested Metabolic Pathway for 1- Methylpyrene (1-MP)
